Comparison of free oligosaccharide catabolism in mammalian and yeast cells
Protein Glycosylation in Aspergillus fumigatus Is Essential for Cell Wall Synthesis and Serves as a Promising Model of Multicellular Eukaryotic Development. Cheng Jin. Int J Microbiol. 2012;2012:654251. PMC3184424, Figure 4

Comparison of free oligosaccharide catabolism in mammalian and yeast cells. Glycoprotein biosynthesis in mammalian cells is accompanied by the generation of free oligosaccharides (fOS) from both OST-mediated hydrolysis of Glc3Man9GlcNAc2-PP-dolichol in the lumen of the ER and peptide N-glycanase (PNGase-) mediated de-N-glycosylation of newly synthesized glycoproteins, which undergo ER associated protein degradation (ERAD), either in the ER or the cytosol. fOS that are liberated in ER can be transported into the cytosol. In the cytosol, fOS are trimmed by an endo-β-D-N-acetylglucosamine H (endo H-) like enzyme and the α-mannosidase Man2C1p to yield Man5GlcNAc, which can be imported directly into lysosomes to be degraded. In S. cerevisiae, fOS are released from glycoproteins in the cytosol by Png1p, a counterpart of mammalian PNGase. Then the Png1p-generated fOS may be processed in the cytosol by Ams1p, the yeast cytosolic α-mannosidase. It should also be noted that no structural studies have been performed on the products that can be generated from Man8GlcNAc2 by Ams1p, and the ultimate fate of such products remains obscure. On the other hand, two Png1p-independent fOS pools, Man3GlcNAc2 and Man8GlcNAc2, are also seen in S. cerevisiae. The pool comprising small fOS (Man3GlcNAc2) appears to be disposed of by unknown enzymes in the vacuole. The pool containing mainly Man8GlcNAc2 may be generated and disposed of along the secretory pathway.

Automatic matches of the figure's words to Homo sapiens gene names (unchecked): GNAI1, GNAI2, FOS, GNAO1, GNAZ, GNAT2, GNAT3, GNAT1, GNAI3
